dicloran
Rattus norvegicus, Comparative Toxicogenomics Database, MeSH C004354

Interactions in context:
- CYP1A2 protein results in decreased nitrosation of dicloran (PMID 3137698)
